Organism: Homo sapiens

Complexes listed under this subunit:
HT_DM_Cluster124: ATP1B1, ATP1B2, ATP4B, ATP1B3, CRYM, [this subunit], ATP1B4, PTRH2 [Compleat; PMID 22036573]

Subunit: CWC15